MNXR170092: reaction in the MetaNetX namespace

Reaction: reduced [NADPH--hemoprotein reductase] + 14,15-epoxy-(5Z,8Z,11Z)-eicosatrienoate + O2 = oxidized [NADPH--hemoprotein reductase] + 20-hydroxy-14,15-epoxy-(5Z,8Z,11Z)-eicosatrienoate + H2O
Not balanced or not checked.

The same reaction in each source database:
- Rhea 53580: 14,15-epoxy-(5Z,8Z,11Z)-eicosatrienoate + reduced [NADPH--hemoprotein reductase] + O2 = 20-hydroxy-14,15-epoxy-(5Z,8Z,11Z)-eicosatrienoate + oxidized [NADPH--hemoprotein reductase] + H2O + H(+)
